One subsystem of iETEC_1333, a genome-scale metabolic model of Escherichia coli ETEC H10407: 14 reactions and 25 genes.

reaction | equation | compartment | EC | gene rule | PMID
Alanyl aminopeptidase (cys-gly) | Cys Gly + H2O => L-Cysteine + Glycine | cytosol | 3.4.11.2, 3.4.13.18, 3.4.11.23, 3.4.11.1, 3.4.13.- | ETEC_0260 or ETEC_1000 or ETEC_4606 or ETEC_2680 | -
Cysteine Desulfhydrase | L-Cysteine + H2O => Hydrogen sulfide + Ammonium + Pyruvate | cytosol | 4.4.1.28, 4.4.1.8, 4.4.1.1 | ETEC_3999 or ETEC_3280 | -
Cysteine synthase | O-Acetyl-L-serine + Hydrogen sulfide => Acetate + L-Cysteine + H+ | cytosol | 2.5.1.47, 2.5.1.65 | ETEC_2527 or ETEC_2534 | -
D-cysteine desulfhydrase | D-Cysteine + H2O => Hydrogen sulfide + Ammonium + Pyruvate | cytosol | 4.4.1.15 | ETEC_2027 | -
L-cysteine sulfinic acid desulfurase | 3-Sulfino-L-alanine + 2 H+ => L-Alanine + Sulfur dioxide | cytosol | 4.1.1.12, 4.4.1.1 | ETEC_3000 | -
3-mercaptopyruvate sulfurtransferase | Hydrogen cyanide + Mercaptopyruvate => H+ + Pyruvate + Thiocyanate | cytosol | 2.8.1.2 | ETEC_2678 | -
Sulfate adenyltransferase | ATP + GTP + H2O + Sulfate => Adenosine 5'-phosphosulfate + GDP + Phosphate + Diphosphate | cytosol | 2.7.7.4 | ETEC_2942 and ETEC_2943 | -
Adenylyl-sulfate kinase | Adenosine 5'-phosphosulfate + ATP => ADP + H+ + 3'-Phosphoadenylyl sulfate | cytosol | 2.7.1.25 | ETEC_2941 | -
Phosphoadenylyl-sulfate reductase (thioredoxin) | 3'-Phosphoadenylyl sulfate + Reduced thioredoxin => 2 H+ + Adenosine 3',5'-bisphosphate + Sulfite + Oxidized thioredoxin | cytosol | 1.8.4.8 | (ETEC_2955 and ETEC_2795) or (ETEC_2955 and ETEC_4063) | -
3',5'-bisphosphate nucleotidase | H2O + Adenosine 3',5'-bisphosphate => AMP + Phosphate | cytosol | 3.1.3.7, 3.1.3.97 | ETEC_4567 | -
Sulfite reductase (NADPH2) | 5 H+ + 3 NADPH + Sulfite => 3 H2O + Hydrogen sulfide + 3 NADP+ | cytosol | 1.8.1.2 | ETEC_2956 and ETEC_2957 | -
Phosphoadenylyl-sulfate reductase (glutaredoxin) | Glutaredoxin (reduced) + 3'-Phosphoadenylyl sulfate => Glutaredoxin (oxidized) + 2 H+ + Adenosine 3',5'-bisphosphate + Sulfite | cytosol | 1.8.4.8 | (ETEC_2955 and ETEC_0916) or (ETEC_2955 and ETEC_1129) or (ETEC_2955 and ETEC_1689) or (ETEC_2955 and ETEC_3853) | -
Serine O-acetyltransferase | Acetyl-CoA + L-Serine <=> O-Acetyl-L-serine + CoA | cytosol | 2.3.1.30 | ETEC_3850 | -
S-sulfo-L-cysteine sulfite lyase | 2 Reduced glutathione + S-Sulfo-L-cysteine => L-Cysteine + Oxidized glutathione + H+ + Sulfite | cytosol | - | - | -

Subsystem: Cysteine Metabolism